PTK7 (PTK7 protein tyrosine kinase 7)
Signalling relations curated in SPIKE. Organism: Homo sapiens.

- Upstream: LEF/TCFs activates (+) PTK7 by transcription regulation [Katoh 2007, PMID 17671748]
- Upstream: MMP14 inhibits (-) PTK7 by protein degradation [Golubkov 2010, PMID 20837484]
- Interacts with: DVL1 [PMID 15229603, 19004858, 21132015]